Enzyme: CDC42BP
Species: Homo sapiens
Database: iPTMnet

Substrates (phosphorylation sites) (4):
- LIMK2 (LIM domain kinase 2): T505 (UniProt); PMID 11018042
- MYL9 (myosin light chain 9): S20 (UniProt); PMID 11942626
- PPP1R12A (protein phosphatase 1 regulatory subunit 12A): T696 (UniProt); PMID 11719507
- PPP1R12C (protein phosphatase 1 regulatory subunit 12C): T560 (UniProt); PMID 11399775
